SynGO synapse annotation of Atp6v1f
Organism: Mus musculus
Type: Gene Ontology causal activity model
Rationale: This annotation is part of a systematic annotation of all synaptic vesicle V-ATPases. Rationale: The luminal V-ATPase is known to be present in the membrane of synaptic vesicles where it drives the import of neurotransmitter molecules via a range of antiporter protein complexes (PMID:28383767). The mammalian V-ATPases consists of a peripheral V1 domain and an integral V0 domain that together play a role in synaptic vesicle proton loading (PMID: 16524922, 32165585). The V1 domain is known to be involved in ATP hydrolysis while the V0 domain is known to be involved in proton translocation across the synaptic vesicle membrane. The annotated paper explores the role of V-ATPase in synaptic vesicle proton loading with regards to synaptic vesicle endo/exocytosis. Figure 1B: V-ATPase tagged subunits expressed in hippocampal neurons shows a punctate fluorescent pattern and colocalises with presynaptic marker Synaptobrevin2-pHluorin (Syb2-pHl) indicating a localisation in presynaptic boutons. Figure 4A and S4: Fluorescence recovery curves of GFP-V1B2 show a decrease in ampltidue in silence conditions (0 mM Ca2+, 1 mM TTX) compared to a depolarised condition (45 mM K+). Similar profiles were observed for subunits GFP-V1A and GFP-V1H. Upon lumenal pH neutralisation (NH4Cl) and alkalinization (FCCP) conditions, fluorescence recovery of GFP-V1B2 is almost completely abolished indicating a crucial role of intravesicular pH as a regulator of V-ATPase assembly at presynaptic boutons. Figure 5A-C: A significant decrease in cumulative exocytosis amplitude is observed in the presence of SaliPhe (70% for V0c-pHl and 65% for Syb2-pHl) indicating that pharmocologically locking the assembly of V-ATPase leads to a decline in release. Figure 7E: Schematic depicts the role of V-ATPase assembly/disassembly in NT uptake coupled to the SV exo/endocytosis cycle.". Experimental description: Dissociated hippocampal cultures from postnatal day 0
Gene products: Atp6v1f

Annotated activities:
1. activity of Atp6v1f [cell-based assay, fluorescence recovery after photobleaching, over expression analysis, pharmacological assay: PMID 28793259]
   part of: synaptic vesicle lumen acidification (occurs in hippocampal formation) [PMID 28793259]